COMT: innate immunity interactions
Curated in InnateDB. Organism: Homo sapiens.

ADRB2 physically associates with COMT (physical association). affinity chromatography technology, epithelial cell, embryonic kidney cell line, PMID 23798571
RNF2 (RING1B) physically associates with COMT (physical association). coimmunoprecipitation, epithelial cell, prostate gland, PMID 24457600